Text mining of the figure suggests these Homo sapiens genes: FAAH, MT-CO2, TRPV1

Caption: Schematic representation of a mechanism of action for cannabinoid based multi-target drugs. The novel strategy for the pain treatment is based on altering more than one enzymatic reaction and/or nociceptive pathway. Anandamide (AEA) is hydrolyzed into arachidonic acid (AA) and ethanolamine (ETA) principally by fatty acid amide hydrolase (FAAH). In addition to its hydrolysis by FAAH, AEA is metabolized by COX-2. On the other hand, COX metabolizes AA, leading to increase in pro-inflammatory prostaglandins (PG). AEA can act on transient receptor potential cation channel subfamily V member 1 (TRPV1) activating pro-nociceptive pathways or through cannabinoid receptor 1/2 (CB1/2) pathway leading to alleviation of pain. Although, in the molecular stress conditions elevation of AEA occurs, FAAH and COX quickly metabolize it. Therefore, there are three pathways that may increase anti-nociceptive properties of AEA; (1) inhibition of FAAH enzyme, that leads to an increase in AEA level and a decrease in AA level; (2) inhibition of COX enzyme, that leads to an increase in AEA level and a decrease in PG level; (3) antagonism of TRPV1 receptor, which prevents activation of pro-nociceptive pathway by AEA. Action on more than one molecular target lowers the redundancy of the system and may lead to obtaining more stable and robust response in pain alleviation. (PGI—prostacyclins; TXA—thromboxanes).
Paper: Dual-Acting Compounds Targeting Endocannabinoid and Endovanilloid Systems—A Novel Treatment Option for Chronic Pain Management. Natalia Malek, et al. Front Pharmacol. 2016;7:257. PMC4987369, Figure 1
Pathway figure: Schematic representation of a mechanism of action for cannabinoid based multi-target drugs
